mRNA capping II (MetaCyc pathway)

8 reactions in ModelSEED biochemistry, ordered through shared intermediates.

1. H2O + 5-Phosphopolynucleotides <=> Phosphate + Polynucleotide-Holder
  polynucleotide 5'-phosphohydrolase, rxn20603; EC 3.1.3.33
2. H2O + 5-ppp-Pur-mRNA <=> Phosphate + H+ + CPD-8630
  unnamed reaction, rxn41052; EC 3.1.3.33
3. GTP + CPD-8630 <=> PPi + H+ + CPD-8631
  mRNA capping enzyme, rxn20213; EC 2.7.7.50
4. S-Adenosyl-L-methionine + m7G5-pppRm-R-mRNAs <=> S-Adenosyl-homocysteine + H+ + m7G5-pppRm-Rm-mRNAs
  unnamed reaction, rxn41709; EC 2.1.1.296
5. S-Adenosyl-L-methionine + m7G5-pppR-mRNAs <=> S-Adenosyl-homocysteine + H+ + m7G5-pppRm-mRNAs
  messenger RNA (nucleoside-2'-)-methyltransferase, rxn17421; EC 2.1.1.57
6. S-Adenosyl-L-methionine + G5-pppR-mRNAs <=> S-Adenosyl-homocysteine + m7G5-pppR-mRNAs
  S-adenosyl-L-methionine:mRNA (guanine-7-N-)-methyltransferase, rxn20212; EC 2.1.1.56
7. GTP + CPD-8630 <=> PPi + H+ + G5-pppR-mRNAs
  unnamed reaction, rxn40492; EC 2.7.7.50
8. S-Adenosyl-L-methionine + G5-pppR-mRNAs <=> S-Adenosyl-homocysteine + H+
  unnamed reaction, rxn42370; EC 2.1.1.56

Classes: Nucleic Acid Processing; Macromolecule Modification

Contains: mRNA capping I